Relations of Homo sapiens TNF in Comparative Toxicogenomics Database, through Pathway Commons (part 4 of 4)
This database curates links between chemicals and genes. Its gene-to-gene pairs are inferred by rule, often only because both genes are linked to the same chemical, so the cited papers may not show a direct effect.

TNF is affected by UDP; VX-745 [PMID 12393542, 28629242]; Vanadium [PMID 17408380]; Verapamil [PMID 15613243, 17092623]; Vincristine [PMID 23649840, 29958920, 34286406]; Vinpocetine [PMID 26519479]; Vitamin E [PMID 14973143, 22841563, 23348005, 35349355]; Y-27632 [PMID 12799187, 15034928, 17560598, 28743511]; Zinc deficiency [PMID 2107032, 8980878, 12812920, 15451058, 16434472, 16472982 and 9 more]; acetaldehyde [PMID 11344824, 17050345, 19036374]; acetate ester [PMID 25053413]; acetic anhydride [PMID 25053413]; acetone [PMID 21252390]; acetylsalicylic acid [PMID 9281604, 10328874, 12045164, 14742690, 15036249, 15136050 and 4 more]; acrolein [PMID 15650393, 17491020, 18951912, 19464576, 20359552, 26481333 and 3 more]; acteoside [PMID 21756928]; actinomycin D [PMID 10100995, 11880364, 12479793, 12812920, 15531761, 15701621 and 3 more]; acyclovir [PMID 36416909]; adenine [PMID 25766886]; adenosine [PMID 21538184, 24224954]; afimoxifene [PMID 19153601]; aflatoxin B1 [PMID 30157460]; agrimoniin [PMID 27473819]; albendazole [PMID 20848085]; albuterol [PMID 8937731, 20388727, 20519841].
TNF is affected by alginic acid [PMID 12723939]; all-trans-retinoic acid [PMID 11470254, 12969142, 15498508, 15703382, 16292516, 16412693 and 5 more]; allantoin [PMID 32382552]; allicin [PMID 12723939]; allopurinol [PMID 26641773, 28949055]; alloxan [PMID 19020780]; alloxanthine [PMID 26641773, 28949055]; alpha-naphthoflavone [PMID 17934341, 20801209]; alternariol [PMID 26341179, 35405071]; aluminium oxide [PMID 10413987, 15183442, 16488289, 25216247, 35403826]; alvespimycin [PMID 37586545]; amiodarone [PMID 18974383, 19225199, 22785256, 23305835, 25073960, 26781185 and 3 more]; ammonium hexachloroplatinate [PMID 20385217]; amosite asbestos [PMID 8473757]; amphetamine [PMID 20118172]; amphotericin B [PMID 28865757]; amrinone [PMID 9004165]; anandamide [PMID 12813001]; andrographolide [PMID 35724838]; anethole [PMID 10871845]; anthra[1,9-cd]pyrazol-6(2H)-one [PMID 12774022, 15302094, 15322261, 16271621, 19812349, 19874453 and 13 more]; anthracene-1,8,9-triol [PMID 9628260]; anti-inflammatory agent [PMID 32370492]; antimycin A [PMID 11264281, 22549761]; antioxidant [PMID 16702388, 20200432].
TNF is affected by apigenin [PMID 15113938, 15322261, 16987811, 24148603, 25557508, 30016632 and 2 more]; apilimod [PMID 21348542]; apocynin [PMID 16632126, 19608869, 21211511, 22414048, 23774252, 29111459]; arachidonic acid [PMID 15684433]; aripiprazole [PMID 31476115]; aristolochic acid A [PMID 22472514, 31048001, 33186629, 33212167, 36863539, 37084829]; aristolochic acids [PMID 21453692]; arsenite(3-) [PMID 10775461, 10967126, 16085347, 16271621, 18296743, 25257954 and 2 more]; asbestos [PMID 1494579, 18709470, 22076105, 22398240]; asiatic acid [PMID 30802477]; aspalathin [PMID 25325928, 25655391]; astilbin [PMID 29471006]; astragaloside IV [PMID 36322813]; atorvastatin [PMID 12117737, 12615677, 15063428, 16387846, 19171469, 19482827 and 1 more]; atrazine [PMID 10883730, 12504806, 34090108]; auranofin [PMID 10820281, 18789312]; azathioprine [PMID 19584951, 36416909]; aziridines [PMID 16243974]; baclofen [PMID 20201957]; baicalein [PMID 38230788]; barium chloride [PMID 23305835]; bathocuproine disulfonic acid [PMID 11006087]; batimastat [PMID 29532501]; beclomethasone [PMID 8937731, 9150321, 9819297, 10100995, 10903220, 14643170]; benazepril [PMID 16775501, 20981132].
TNF is affected by benzamide [PMID 19447888]; benzbromarone [PMID 19933411]; benzene [PMID 36416909]; benzene-1,2,4-triol [PMID 17572062]; benzo[a]pyrene [PMID 15792794, 17092623, 20064835, 21447443, 22369883, 25433334 and 11 more]; benzoic acid [PMID 36416909]; berberine [PMID 16391493, 20656010, 34427876]; beryllium sulfate [PMID 10755710, 10755711, 33197057]; beta-D-glucosamine 6-sulfate [PMID 21877189]; beta-carotene [PMID 19135038, 21447443]; beta-lapachone [PMID 15313406]; beta-naphthoflavone [PMID 32151702]; betulin [PMID 34500009]; bezafibrate [PMID 11893366, 12586603, 17360982, 21734263, 32613381]; bicalutamide [PMID 16317058]; bifenthrin [PMID 29775722, 29793499, 32061760]; bilirubin IXalpha [PMID 27578021]; bis(2-chloroethyl) sulfide [PMID 10025362, 11428645, 12481301, 15251176, 15868479, 16001271 and 17 more]; bis(2-ethylhexyl) phthalate [PMID 20082445, 27511800, 32991955, 35196152, 37061009, 37858774]; bisoprolol [PMID 19840533]; bisphenol A [PMID 18569609, 19267065, 19769995, 20499049, 22446810, 22718145 and 59 more]; bisphenol F [PMID 31453682, 33312107, 34774955, 35278557]; bleomycin A2 [PMID 8473757, 11350791, 12003776, 14609568, 14617519, 15541506 and 7 more]; boric acid [PMID 9618283, 18755394, 31823256]; bortezomib [PMID 16230421, 19261616, 20471514, 34861246].
TNF is affected by bromoacetate [PMID 19753638]; brucine [PMID 21684292]; bucladesine [PMID 12538815, 20388727]; budesonide [PMID 7621058, 10100995, 10903220, 14643170, 15589479]; bufalin [PMID 10712238]; busulfan [PMID 22286157]; butanal [PMID 26079696]; butane-2,3-dione [PMID 31381966]; butein [PMID 20696233]; butylated hydroxyanisole [PMID 1515551, 8740460, 12470298]; butyric acid [PMID 17928716, 33130239]; cadmium atom [PMID 20105457, 21481475, 21694771, 25808797, 26363317, 27687512 and 10 more]; cadmium dichloride [PMID 7536360, 9707512, 11031323, 11076874, 15033544, 18560533 and 25 more]; cadmium sulfate [PMID 20600713]; caffeine [PMID 28089782, 30776459]; calcidiol [PMID 11135059, 34255241]; calciol [PMID 28576736]; calcitriol [PMID 1450407, 11135059, 19186073, 20089671, 21592394, 22615136 and 2 more]; calcium dichloride [PMID 36416909]; candesartan [PMID 22124178]; cannabidiol [PMID 30796934, 31054246, 31250491, 31801206, 32345916, 34269108 and 1 more]; cannabinoid [PMID 31250491]; capsaicin [PMID 12034025, 15313406, 16540674, 20712533, 21474332, 30244119]; capsazepine [PMID 21474332]; captan [PMID 35395341].
TNF is affected by carbamate ester [PMID 19111005, 19376255, 19455394]; carbidopa [PMID 34560070]; carbon monoxide [PMID 11880364, 19608869]; carnosine [PMID 30802477]; carteolol [PMID 37120125]; carvacrol [PMID 26801986]; carvedilol [PMID 15229385, 17964422]; caryophyllene [PMID 28624443, 32359221]; catalpol [PMID 37436358]; ceftaroline [PMID 28720485]; celastrol [PMID 16769766, 25477506]; celecoxib [PMID 15489888, 16702388, 31048000]; cerivastatin [PMID 12117737, 12615677]; cetylpyridinium [PMID 16253096]; chetomin [PMID 19744167]; chitosan [PMID 21329777]; chlorendic acid [PMID 22952646]; chlorobenzene [PMID 36416909]; chloroquine [PMID 9002011, 10638776, 15139008, 24145604, 31676321, 33609687 and 1 more]; chlorothalonil [PMID 32289622]; chlorpromazine [PMID 8550079, 15052360]; chlorpyrifos [PMID 18155347, 19589100, 22265773, 24793810, 26519479, 26524701 and 15 more]; cholesterol [PMID 23274767, 26296894]; choline [PMID 19593819, 20697377, 22915297, 23038002, 25712622, 27984176 and 5 more]; chondroitin sulfate [PMID 20110869].
TNF is affected by chromium atom [PMID 7864660, 8968517, 10593907, 15878362]; chromium(3+) trichloride [PMID 11726202]; chromium(6+) [PMID 25448439]; chrysene [PMID 25433334]; chrysin [PMID 15322261, 16987811, 21515303, 30016632, 34774662]; cicaprost [PMID 9298541]; cilostazol [PMID 12807996, 19967051, 20131233, 21256160, 21660147]; cimetidine [PMID 9088875]; cinnamaldehyde [PMID 17868967, 18304597, 20351055, 20385217, 21807015]; ciprofloxacin [PMID 9267955, 11052920, 16939481, 16968468]; cisplatin [PMID 12684229, 15701814, 15814532, 19356226, 19833167, 20435919 and 56 more]; cladribine [PMID 10540334]; clionasterol [PMID 31112703]; clorgyline [PMID 34560070]; clothianidin [PMID 29044138]; cobalt atom [PMID 7864660, 10413987, 10619928, 12423593, 15878362, 17291400 and 1 more]; cobalt dichloride [PMID 17291400, 20511350, 20974702, 22472292, 23840602, 25803856 and 2 more]; cocaine [PMID 10065903, 10864098, 16766138, 17068203]; coenzyme Q10 [PMID 26519479]; colforsin daropate hydrochloride [PMID 8780174, 11675405, 20388727, 21803157, 24771768, 25866079]; colistin [PMID 31132327]; coniferyl aldehyde [PMID 27378624]; copanlisib [PMID 31445927]; copper(II) chloride [PMID 22954531, 23285694, 24530511]; copper(II) oxide [PMID 22954531].
TNF is affected by cordycepin [PMID 19051361, 36731150]; corilagin [PMID 35084093]; cortisol [PMID 9150321, 10100995, 21980503, 26481333, 29777833]; coumarin [PMID 32578917]; coumarins; cremastranone [PMID 24752613]; crocidolite asbestos [PMID 7539275, 7849857, 8473757, 10486238, 12160931, 14962975 and 9 more]; crocin-1 [PMID 32886819]; crotonaldehyde [PMID 17491020, 28947239]; crystalline cellulose [PMID 21354485]; curcumin [PMID 14555224, 15489888, 16023083, 16219905, 16584726, 16751071 and 24 more]; cyanocob(III)alamin [PMID 30116142]; cycloheximide [PMID 8037686, 8071060, 12812920, 15701621, 22121136, 22241084 and 2 more]; cyclophosphamide [PMID 36416909]; cyclosporin A [PMID 1371491, 11121130, 11169223, 19744167, 36416909]; cyfluthrin [PMID 31330490, 35126122, 36515635]; cylindrospermopsin [PMID 23726867]; cypermethrin [PMID 34714723, 35876585, 36063984]; cysteine protease inhibitor [PMID 24085292]; cytarabine [PMID 8318674, 11745875]; cytochalasin D [PMID 12799187, 15034928, 17560598]; dabrafenib [PMID 27458080]; danazol [PMID 15866594]; decabromodiphenyl ether [PMID 30836164, 33675858]; deferiprone [PMID 14576080].
TNF is affected by deguelin [PMID 17015749, 22623043, 28529457]; dehydroepiandrosterone [PMID 27239218]; delta8-THC [PMID 12813001]; deltamethrin [PMID 32800223]; deoxycholic acid [PMID 23566200, 23627780]; deoxynivalenol [PMID 9194413, 9707511, 10344227, 12604842, 14644621, 16009389 and 23 more]; desferrioxamine B [PMID 9851740, 15550384, 16910777, 20801209, 35690295]; desflurane [PMID 15781515]; desipramine [PMID 17477857, 24951586]; dexamethasone [PMID 1450407, 1656149, 7496871, 7575673, 8550079, 9038369 and 56 more]; dexamethasone phosphate [PMID 17931716]; dextromethorphan [PMID 32871113]; diallyl trisulfide [PMID 16110831, 34848446, 35022635]; diazinon [PMID 19589100, 24238291, 28119078, 30359674, 30978295, 35934178]; diazoxide [PMID 16612254]; diazoxon [PMID 30978295]; dibenziodolium [PMID 14576080, 16632126, 19608869, 21211511, 23774252, 23940760]; dibutyl phthalate [PMID 26133781]; dichloroacetic acid [PMID 36416909]; dichloroacetyl chloride [PMID 32073640, 33930529]; dichromic acid [PMID 11726202]; dichromium trioxide [PMID 24885771]; diclofenac [PMID 15135310, 15489888, 19022234, 19691487, 22285467, 27313093 and 4 more]; dicoumarol [PMID 10531305, 17669387]; dieckol [PMID 33051972, 33164846].
TNF is affected by dieldrin [PMID 15135310, 31068361]; dienogest [PMID 15866594]; diethyl dithiophosphate [PMID 30978295]; diethyl maleate [PMID 7476933, 20116392, 35724838]; diethyl phthalate [PMID 36113621]; diethylstilbestrol [PMID 32328699]; dihydroxyacetone [PMID 32506039]; dimethyl fumarate [PMID 26683377]; dimethyl sulfoxide [PMID 14576080, 21878375]; dimethylarsinous acid [PMID 23487506, 24140498]; diminazene diaceturate [PMID 25883526, 29977014]; dioscin [PMID 22334414, 29990575, 33359023]; diosgenin [PMID 16331273]; dioxygen [PMID 8702551, 10878378, 12829860, 15263833, 16368379, 18436887 and 19 more]; disodium selenite [PMID 11888521, 12867288]; disulfiram [PMID 32712770, 33851234]; dithianon [PMID 35395341]; diuron [PMID 10883730, 35967413]; divanadium pentaoxide [PMID 9707512]; docosahexaenoic acid [PMID 9415022, 16702388, 25586183, 31499122]; donepezil hydrochloride [PMID 32174113]; dopamine [PMID 20118172]; doramapimod [PMID 28629242]; dorsomorphin [PMID 24145604, 26634892]; doxifluridine [PMID 17988526].
TNF is affected by doxorubicin [PMID 12698271, 12908082, 15135663, 15231041, 15505089, 15810080 and 41 more]; doxycycline [PMID 16134060, 25977597]; dydrogesterone [PMID 16045524]; ellagic acid [PMID 27473819, 35179410]; emamectin benzoate [PMID 36269090]; emodin [PMID 14534369, 15313406]; enalapril [PMID 17299153, 18060435]; estriol [PMID 12547825]; etacrynic acid [PMID 35724838]; ethanol [PMID 11344824, 15318101, 15475485, 17603938, 17887948, 20116195 and 38 more]; ethyl methanesulfonate [PMID 23649840]; ethylenediaminetetraacetic acid [PMID 29953848]; ethylmercuric chloride [PMID 20417223]; etidronic acid [PMID 10413987]; eugenol [PMID 10871845, 12963494, 17509409, 20385217, 21807015, 21870829 and 1 more]; everolimus [PMID 19567381]; famotidine [PMID 11752121, 12538815]; farnesol [PMID 30806763]; fasudil [PMID 30088170, 30924981]; febuxostat [PMID 26641773]; fenbendazole [PMID 20848085, 35569513]; fenofibrate [PMID 12586603, 18356826, 19593819, 20520642, 32613381]; fentin chloride [PMID 8660944]; ferric oxide [PMID 24885771]; ferrostatin-1 [PMID 32593899].
TNF is affected by fexofenadine [PMID 15460210, 15663564]; fisetin [PMID 18958421]; flucloxacillin [PMID 28444390]; flufenamic acid [PMID 10866999]; flunisolide [PMID 10903220]; fluoranthene [PMID 18434080]; fluorene [PMID 32856796]; fluoride salt [PMID 19962721, 28158927]; fluorocarbon [PMID 21933601]; fluorometholone [PMID 35264022]; fluoxetine [PMID 17477857]; flurbiprofen [PMID 19659691]; flutamide [PMID 27239218]; fluticasone [PMID 9150321, 9371735, 10075860, 10100995, 10903220, 14643170 and 2 more]; folic acid [PMID 26974319, 28724658, 29685624, 30116142, 30405444, 34619300]; formaldehyde [PMID 17118622, 31823256, 36416909]; fragrance [PMID 24768652]; fraxetin [PMID 30496664]; fructosamine [PMID 30682331]; fulvestrant [PMID 12547825, 20056579, 24039973, 24771768, 25128825, 31217279]; furosemide [PMID 16612254]; galangin [PMID 16987811, 23535185]; gallic acid [PMID 21420233, 30611791]; gallocatechin [PMID 26187476]; gamma-linolenic acid [PMID 9415022].
TNF is affected by gamma-tocopherol [PMID 18191645]; ganciclovir [PMID 17143539]; garcinol [PMID 22748497]; gefitinib [PMID 35317323]; geldanamycin [PMID 11472980, 37586545]; gemcitabine [PMID 17039268, 20531411]; genistein [PMID 9372618, 10653605, 10669635, 12547825, 14534369, 15779068 and 4 more]; genkwanin [PMID 34481870]; geraniol [PMID 30254419]; geranylgeraniol [PMID 16740276]; ginkgolide B [PMID 26775663]; ginsenoside Rg1 [PMID 30918470]; gliotoxin [PMID 10653605]; glucocorticoid [PMID 16306769]; glutaraldehyde [PMID 20200221, 28236482]; glutathione [PMID 16219905, 16271621, 17079650, 17640567, 20351055, 21971136 and 1 more]; gold molecular entity [PMID 30096344, 34973136]; graphite [PMID 25446327]; griseofulvin [PMID 11154858, 11367519]; guggulsterone [PMID 15322087]; hapten [PMID 9714973]; heparin [PMID 10843908, 17162433]; herbimycin [PMID 10653605, 15878362]; heroin [PMID 16766138]; hesperetin [PMID 25345581].
TNF is affected by hesperidin [PMID 17400256]; heterocyclic compound [PMID 26683377]; hexachlorocyclohexane [PMID 15319175]; hexadecanoic acid [PMID 18323514, 22683933, 22713545, 25108154, 25614714, 25815690 and 8 more]; hexanal [PMID 28947239]; histamine [PMID 11336536, 11752121, 12538815, 14499251]; homocysteine [PMID 24224954]; hyaluronic acid [PMID 25053413]; hydralazine [PMID 16612254]; hydrogen peroxide [PMID 7539275, 11726202, 15550384, 17640975, 18951874, 19926933 and 13 more]; hydrolysable tannin [PMID 15976037]; hydroquinone [PMID 9571986, 10890505, 17118622, 17669387, 22414385, 23288922 and 3 more]; hydroxychloroquine [PMID 9002011, 28863153]; hydroxycitronellal [PMID 17118622]; hydroxysafflor yellow A [PMID 22007554, 32705535, 37001609]; hydroxytyrosol [PMID 12615669, 17586618, 25866079]; hydroxyurea [PMID 14965870]; ibrutinib [PMID 26254443]; ibuprofen [PMID 9281604, 9890559, 10328874, 10602496, 11545620, 11753679 and 5 more]; idelalisib [PMID 31445927]; imatinib methanesulfonate [PMID 17684099]; imiquimod; indinavir [PMID 15388451]; indole-3-methanol [PMID 15811958]; indometacin [PMID 1993070, 10772282, 11753679, 11950807, 12467913, 12743569 and 11 more].
TNF is affected by indoprofen [PMID 34755645]; ionomycin [PMID 10820229, 10890505, 15358692, 16154495, 17196940, 17572062 and 9 more]; irbesartan [PMID 15210574]; irigenin [PMID 34600870]; irinotecan [PMID 16815871, 18182997, 26431797, 34699766]; iron molecular entity [PMID 28483490]; iron trichloride [PMID 28512001]; iron(2+) sulfate (anhydrous) [PMID 15550384, 15963385, 19428942, 21540303, 28583816]; iron(III) citrate [PMID 29959986]; isocyanates [PMID 19111005]; isoeugenol [PMID 10871845]; isoflavones [PMID 19926933]; isoliquiritigenin [PMID 26134484]; isomenthone [PMID 22796318]; isoniazide [PMID 28444390]; isoprenaline [PMID 8096834, 8780174, 9688336, 10525314, 15710352, 18424012 and 20 more]; isotretinoin [PMID 15972972]; isovitexin 8-C-beta-glucoside [PMID 21608987, 26084452, 26126169, 26243020, 26621502, 29567563 and 2 more]; ivermectin [PMID 28653460]; jaspamide [PMID 12799187, 15034928]; juglone [PMID 31916655]; kaempferol [PMID 15322261, 16934226, 16987811, 18394220, 28711657, 30769083 and 1 more]; kahweol [PMID 31306736]; ketamine [PMID 15720977]; ketoconazole [PMID 11135059, 15703382, 16784723, 21753779, 22785256].
TNF is affected by ketotifen [PMID 12121561]; lactacystin [PMID 17138778, 25766886]; lactulose [PMID 2311978]; lansoprazole [PMID 19232345]; latrunculin B [PMID 12799187]; lead diacetate [PMID 15302094, 15843504, 22821446, 22839698, 32116774, 37471654]; lead(0) [PMID 21377791, 22129743, 26518054, 28395533, 28973681, 29028684 and 3 more]; lead(II) chloride [PMID 15843504, 36416909]; leukotriene D4 [PMID 18704935, 19118273]; levamisole [PMID 17397355]; levonorgestrel [PMID 15769986]; lidocaine [PMID 9336308]; linoleic acid [PMID 22683933]; linuron [PMID 30661753]; lipid [PMID 24065615]; lipophosphoglycan [PMID 15910421]; lipopolysaccharide [PMID 1371491, 1450407, 1561635, 1970628, 2107032, 2311978 and 793 more]; lipoteichoic acid [PMID 11169223]; lipoxin A4 [PMID 10377187, 21575454, 21831303, 23063943]; lithocholic acid [PMID 18515093, 21480330, 23566200, 23627780, 31472180]; lonafarnib [PMID 15090542]; lopinavir [PMID 17668557]; losartan [PMID 17299153, 18060435, 22124178]; lupeol [PMID 31112703]; luteolin [PMID 15113938, 15322261, 15334063, 19557821, 21601631, 25448439 and 3 more].
TNF is affected by luteolin 7-O-neohesperidoside [PMID 26084452, 26243020, 26621502]; luzindole [PMID 26283214]; lycopene [PMID 22429818, 25551565]; madecassoside [PMID 37087747]; malathion [PMID 28987951, 37047231]; maleic acid [PMID 28392987]; malvidin 3-O-beta-D-glucoside [PMID 30611791]; mancozeb [PMID 15893782, 16112155]; manganese(II) chloride [PMID 28539244]; mangiferin [PMID 15161907, 20303935, 21420233]; manoalide [PMID 7575673]; manumycin A [PMID 21211511]; masitinib [PMID 19789626]; masoprocol [PMID 8760145, 21211511]; mebendazole [PMID 20848085, 24747151]; meclofenamic acid [PMID 10328874]; mecoprop [PMID 10883730]; medroxyprogesterone acetate [PMID 15866426, 16702388]; melatonin [PMID 20374443, 26283214, 26519479, 30595364]; melittin [PMID 17067557, 22926441]; melphalan [PMID 16025434]; menadione [PMID 8817062, 20030669]; mercaptoethanol [PMID 7476933]; mercury dichloride [PMID 8560497, 12426138, 20049214, 21906657, 21984480, 25600690 and 3 more]; mesalamine [PMID 7496871, 16306769, 27818126].
TNF is affected by metformin [PMID 21054339, 29309887]; methamphetamine [PMID 11746378, 12230306, 14999072, 20374443, 26283214, 32916201 and 4 more]; methanol [PMID 20616203]; methotrexate [PMID 16321374, 19100307, 19727391, 19732956, 21452922, 24065615 and 4 more]; methoxsalen [PMID 15052360]; methyl methacrylate [PMID 17498896]; methyl salicylate [PMID 20385217, 36416909]; methylarsonous acid [PMID 20045430, 20886546, 24140498, 27321306, 28823542]; methylisothiazolinone [PMID 30806763]; methyllycaconitine [PMID 21606497]; methylmercury chloride [PMID 31878059]; methylmercury compound [PMID 21868305]; metiram [PMID 32800223]; metoxuron [PMID 10883730]; mevalonic acid [PMID 12117737, 16321392, 16511915, 17075836, 17277159, 20863785]; mevastatin [PMID 10946302]; microcystin-LR [PMID 23970801]; mifepristone [PMID 9038369, 15866594, 16045524, 20363256, 22736252, 36113621]; milrinone [PMID 8937731]; miquelianin [PMID 17880982, 23504962]; misoprostol [PMID 9298541]; mometasone furoate [PMID 9819297, 10100995]; monascin [PMID 22381257, 23331247]; monobenzyl phthalate [PMID 32015430]; montelukast [PMID 19118273, 20083671].
TNF is affected by morphine [PMID 22258905, 24068670]; moxifloxacin [PMID 16352735]; muramyl dipeptide [PMID 15905553]; myo-inositol hexakisphosphate [PMID 38000455]; myricetin [PMID 18958421]; myxothiazol [PMID 11264281]; naloxone [PMID 17084265]; nandrolone [PMID 28412309]; naphthoquinone [PMID 23811387]; naproxen [PMID 15489888]; naringin [PMID 21500970, 24131540, 25391245]; nelfinavir [PMID 15388451, 15865214, 17668557]; nickel atom [PMID 7864660, 19781536, 24768652, 25583101, 31943712]; nickel dichloride [PMID 18437699, 18792914, 25803856, 29355601, 30016632, 36421005]; nickel sulfate [PMID 10929769, 15679580, 17118622, 18495191, 20385217, 20417223 and 5 more]; niclosamide [PMID 20215516, 27492973]; nicotinamide [PMID 22385246, 24145604]; nifuroxazide [PMID 28949055]; nimesulide [PMID 12121561, 17878525]; nitric oxide [PMID 10909967, 13678430]; nitric oxide donor [PMID 13678430]; nitrogen dioxide [PMID 8398164, 9363475, 28669936]; nitroglycerin [PMID 10884648, 11744139]; nitroprusside [PMID 11076874, 28484287]; nitrososulfamethoxazole [PMID 28444390].
TNF is affected by nonivamide [PMID 36847817]; notoginsenoside R1 [PMID 9102164, 16458614, 16632126, 23170834]; o-anisidine [PMID 28089782]; obeticholic acid [PMID 21242261]; ochratoxin A [PMID 18289624, 24792326, 25532488, 27193732, 29673704, 33543323]; octan-1-ol [PMID 29953848]; okadaic acid [PMID 23288922, 35577138]; oleanolic acid [PMID 22386814]; oleic acid [PMID 22683933, 23348005, 26634892, 32918399, 37696682]; oleuropein [PMID 12615669]; oligomycin [PMID 11264281, 22549761]; orlistat [PMID 15994321, 32045588]; ozone [PMID 7598938, 8086166, 9439717, 10022268, 10593593, 11463606 and 38 more]; p-Methoxy-N-methylphenethylamine [PMID 34826398]; p-cresol [PMID 12427124]; paclitaxel [PMID 11154858, 18098270, 29309887]; palmitoyl ethanolamide [PMID 31054246]; pamidronate [PMID 9351880]; paracetamol [PMID 11752693, 11826401, 12051698, 12153990, 12392966, 14557383 and 30 more]; paraoxon [PMID 30978295]; paraquat [PMID 12504350, 15135310, 16324872, 16824337, 16919916, 18836921 and 54 more]; parathion [PMID 23377347, 30978295]; parathion-methyl [PMID 26948828]; paroxetine [PMID 17499975, 32020710]; parthenolide [PMID 19303104, 20093109, 22748497].
TNF is affected by patchouli alcohol [PMID 23348408]; paxilline [PMID 12807996]; pelargonidin [PMID 30753810]; pentachlorophenol [PMID 35550411]; pentanal [PMID 20200221, 26079696]; pentetic acid [PMID 28512001]; pentobarbital [PMID 17545946]; peptide [PMID 34051231]; peptidoglycan [PMID 11169223, 15860229, 15893496, 30796934]; perfluorobutyric acid [PMID 36251517]; perfluorooctane-1-sulfonic acid [PMID 21075133, 31926186, 32790152, 36113621]; perfluorooctanoic acid [PMID 19051282, 21075133, 21499893, 22322153, 27682001, 35066053 and 1 more]; perifosine [PMID 31445927]; perindopril [PMID 19840533]; pesticide [PMID 32949615]; phenanthrene [PMID 31456356, 32856796, 34453960]; phenethyl caffeate [PMID 15291876, 16085347, 16271621, 24224404, 26562779, 27163852]; phenol [PMID 8006454, 16522979, 20385217]; phenylacetaldehyde [PMID 17118622]; phenylarsine oxide [PMID 10802230]; phenylbutazone [PMID 10328874, 15489888]; phenylhydrazine [PMID 26549477]; phenytoin [PMID 14741686]; phorbol 13-acetate 12-myristate [PMID 1371491, 9122163, 9628260, 10370867, 10381133, 10769695 and 59 more]; phosmet [PMID 22265773].
TNF is affected by phthalic anhydride [PMID 21252390]; phthalimide [PMID 12729831]; pimecrolimus [PMID 12296857]; pimobendan [PMID 9004165]; pioglitazone [PMID 14586007, 17055343, 32613381]; piperine [PMID 15531295]; pirinixic acid [PMID 16306350, 17194029, 19693652, 19883121]; piroxicam [PMID 10328874]; platycodin D [PMID 24854572]; plaunotol [PMID 10215738]; poly(I:C) [PMID 17087994, 17238832, 17321468, 17669408, 17698565, 17868967 and 18 more]; poly(ethylene) [PMID 10413987, 17408380]; polychlorobiphenyl [PMID 29684222]; polycyclic arene [PMID 24910982]; polymyxin B2 [PMID 18406506, 28555929, 29348435, 31132327]; polyphenol [PMID 11237202, 16046716, 16702388]; polyphosphates [PMID 26621502, 27458080, 27481191]; potassium dichromate [PMID 20619327, 24964617]; prednisolone [PMID 19233868, 36416909]; prednisone [PMID 19584951]; probucol [PMID 16769766, 17964422, 19967051]; procaterol [PMID 20388727]; procyanidin B1 [PMID 26037075, 27473819]; progesterone [PMID 15866594, 16318612, 20130130, 20621171, 22615136]; propan-2-ol [PMID 22020770].
TNF is affected by propanil [PMID 17355946]; propylparaben [PMID 24481588]; prostaglandin E1 [PMID 9298541]; prostaglandin E2 [PMID 7536779, 9298541, 15379866, 16303787, 16784723, 20388727 and 3 more]; protein kinase inhibitor [PMID 28003376]; protoporphyrin [PMID 15901601]; pterostilbene [PMID 19549798, 34405320, 34474091]; puerarin [PMID 21884717]; pyranone [PMID 21296074]; pyrrolidine dithiocarbamate [PMID 8903404, 9756946, 10495789, 10653605, 11006087, 11675405 and 15 more]; quartz [PMID 1494579, 18803060, 19298665, 19697923, 19836432, 20085295 and 7 more]; quercetin [PMID 9292787, 10484327, 11543732, 12589822, 12619901, 12871381 and 45 more]; quinazolines [PMID 23585867]; quinoline [PMID 16973359]; rac-1,2-dichloropropane [PMID 30452740]; raloxifene hydrochloride [PMID 15579764, 31583774]; reactive oxygen species [PMID 11264281, 14576080]; resiquimod [PMID 17238832, 28924041]; resorcinol [PMID 30806763]; ribavirin [PMID 9722937, 10190717, 10770762]; riboflavin [PMID 17516992]; rifampicin [PMID 21357946]; rimexolone [PMID 20363256]; ritonavir [PMID 10551732, 15388451]; rofecoxib [PMID 17878525].
TNF is affected by roflumilast [PMID 21913898]; rolipram [PMID 8780174, 8937731, 9819297, 24771768]; rotenone [PMID 10973919, 24316229, 28724416]; rutin [PMID 18958421, 19557821, 21756928]; ruxolitinib [PMID 22941906]; salicylic acid [PMID 36416909]; sanguinarine [PMID 15313406]; saponin [PMID 21889336]; saquinavir [PMID 15388451]; saroglitazar [PMID 32613381]; sarpogrelate [PMID 34560070]; scalaradial [PMID 7575673]; serotonin [PMID 15802305]; sertraline [PMID 17499975, 24194395, 24865413]; sesquiterpene [PMID 30672058]; silibinin [PMID 23331247, 23348005, 24216625, 24707119, 28914761]; silicon dioxide [PMID 8473757, 17301066, 19022359, 19073995, 19151164, 19428942 and 30 more]; silver molecular entity [PMID 30096344, 34792841]; silychristin [PMID 28914761]; simazine [PMID 10883730]; simvastatin [PMID 10946302, 12117737, 12615677, 12753293, 15234187, 15537504 and 15 more]; sirolimus [PMID 14502240, 16314788, 19567381, 19810018, 22069489, 31676321 and 1 more]; sirtinol [PMID 20978007, 22385246, 23257246]; sodium arsenite [PMID 8917704, 9219559, 9846968, 10799907, 11353140, 12377979 and 44 more]; sodium dichromate [PMID 17685462].
TNF is affected by sodium dodecyl sulfate [PMID 9856837, 15679580, 20385217, 31734321, 36416909]; sodium nitrite [PMID 16581224]; sodium stibogluconate [PMID 20102417]; sorafenib [PMID 32918399]; sorbinil [PMID 21334316, 30682331]; sphingosine 1-phosphate [PMID 18981156, 26518876]; spironolactone [PMID 16528473, 17051331]; splitomicin [PMID 20978007]; squalene [PMID 33219891]; stavudine [PMID 17668557]; stigmasterol [PMID 23454145]; streptomycin [PMID 17699551]; streptozocin; styrene [PMID 24086524, 36416909]; sulfapyridine [PMID 7496871]; sulfasalazine [PMID 8094364, 9486988, 11901219, 12135912, 12745093, 12808024 and 7 more]; sulforaphane [PMID 26833863, 30965051, 32387680, 33894213, 35724838]; sulfur dioxide [PMID 32248990]; sulindac [PMID 10328874, 15489888, 16159934]; sulindac sulfide [PMID 10866999]; superoxide [PMID 11313892]; suramin [PMID 15914193]; surfactin peptide [PMID 20833156]; syringic acid [PMID 33759321]; tacrolimus hydrate [PMID 1371491, 11121130, 11169223, 16181452, 31068361, 36416909].
TNF is affected by tamibarotene [PMID 15498508, 15703382]; tamoxifen [PMID 15489888, 17516992, 19031437]; taurocholic acid [PMID 19237016, 19563079, 20035747, 25604657, 26518876]; tebuconazole [PMID 26852204]; telmisartan [PMID 22124178]; temozolomide [PMID 17638900]; tephrosin [PMID 18841906]; terbinafine [PMID 16784723, 20816994]; terbutaline [PMID 10690878, 11675405, 12423672]; teriflunomide [PMID 9973483]; tert-butyl hydroperoxide [PMID 17129690, 17369293, 29111459, 29935159, 35690295]; testosterone [PMID 20621171, 21592394, 22480516, 24658017, 27239218]; tetrachloromethane; tetramethylpyrazine [PMID 24961358]; tetraphene [PMID 23396138, 25433334]; thalidomide [PMID 9068814, 9623511, 10496904, 11367517, 11592764, 11788559 and 13 more]; thapsigargin [PMID 18951912, 21694771]; theophylline [PMID 8162974, 10344522, 11770011, 18951874, 20388727]; thimerosal [PMID 17079650, 18495191, 20417223]; thioacetamide [PMID 30625377, 34792689]; thiopental [PMID 12883408]; thiram [PMID 20385217, 25752435, 36288636]; tiotropium bromide [PMID 21352583]; titanium atom [PMID 8968517, 17408380, 18449944, 21173747, 26878849]; titanium dioxide [PMID 19695317, 19875681, 19897006, 21259345, 23565150, 25406100 and 2 more].
TNF is affected by tobramycin [PMID 23072509]; tofacitinib [PMID 22121136, 22941906, 25487280, 33130239, 36416909]; toluene [PMID 36416909]; toluene 2,4-diisocyanate [PMID 11467998, 12356572, 12789230, 17641053, 20371970, 24964617 and 1 more]; trans-piceid [PMID 21756928]; triamcinolone acetonide [PMID 10100995, 10903220, 15337628]; tributylstannane [PMID 17092623, 29532501, 36319700]; trichloroacetic acid [PMID 29953848]; trichloroethene [PMID 18958647, 29477354]; triclosan [PMID 9584910, 15642051, 16253096, 19874453]; trierixin [PMID 21448188]; triterpene [PMID 27887929]; troglitazone [PMID 7956951, 9502777, 10441511, 10807946, 11401521, 11911853 and 6 more]; tropisetron [PMID 24374478]; trovafloxacin [PMID 19638433, 32035082, 33609687]; tyrphostin AG 1478 [PMID 20932985]; ubiquinones [PMID 17516992]; ursodeoxycholic acid [PMID 21146893]; usnic acid [PMID 22777745]; valproic acid [PMID 10700573, 17292431, 25979313, 28001369, 30404997]; vanillin [PMID 36416909]; vemurafenib [PMID 27169980]; verbascose [PMID 33130239]; verteporfin [PMID 31812773]; volatile organic compound [PMID 29217486, 32437847].
TNF is affected by vorinostat [PMID 16377638, 34250664]; wedelolactone [PMID 27793764]; withaferin A [PMID 24632454, 37467946]; wortmannin [PMID 12805067, 16458614, 16968468, 19810018, 22556157, 25352548 and 2 more]; xanthohumol [PMID 23503627]; xylene [PMID 36416909]; zafirlukast [PMID 18704935, 20083671]; zearalenone [PMID 32328699]; zerumbone [PMID 16007145]; zidovudine [PMID 12729831, 17668557, 28619387]; zileuton [PMID 7496871, 19118273]; zinc dichloride [PMID 19428942, 21540303, 24284788]; zinc protoporphyrin [PMID 19608869, 20131233, 21660147]; zinc pyrithione [PMID 21424779]; zinc sulfate [PMID 7747530, 16606632, 20385217, 22722935, 32712770]; zineb [PMID 16112155]; ziram [PMID 16112155, 32712770]; zoledronic acid [PMID 9351880, 17059425, 19036117, 24714768, 28871336, 35587103]; zotarolimus [PMID 19567381].
TNF is in a complex with IRF5; KHSRP; RELA; TARDBP.